EC 2.3.1.198: glycerol-3-phosphate 2-O-acyltransferase (BRENDA)
Reaction: an acyl-CoA + sn-glycerol 3-phosphate = CoA + a 2-acyl-sn-glycerol 3-phosphate
Class: Transferases > Acyltransferases > Transferring groups other than aminoacyl groups
Synonyms: GPAT4, GPAT5, GPAT6
KEGG pathways: Biosynthesis of secondary metabolites; Glycerophospholipid metabolism
MetaCyc pathways: suberin monomers biosynthesis

Protein:
- Nicotiana benthamiana, Solanum lycopersicum, Physcomitrium patens [Fawke 2019, Lee 2020]
- GPAT4-A1 (H9XTI6), BnaCnng08770D (H9XTI4), GPAT4-C2 (H9XTI5) (H9XTI6, i.e. isoform Gpat4-A1, H9XTI4 i.e. isoform Gpat4-C1, H9XTI5, i.e. isoform Gpat4-C2); Brassica napus [Chen 2014]
- GPAT6 (A0A3Q7I0S2) (cv. Micro-Tom, a EMS-mutagenized tomato mutant population); Solanum lycopersicum [Petit 2016]
- GPAT6 (O80437); Arabidopsis thaliana, Arabidopsis thaliana Col-0 [Sui 2017]
- GPAT6 (O80437), GPAT5 (Q9CAY3), GPAT4 (Q9LMM0); Arabidopsis thaliana [Yang 2010]
- GPAT8 (Q5XF03); Arabidopsis thaliana, Arabidopsis thaliana Col-0 [Yang 2016]

Natural substrates and products:
- 9(10),16-dihydroxyhexadecanoyl-CoA + sn-glycerol 3-phosphate -> CoA + 2-(9(10),16-dihydroxyhexadecanoyl)-sn-glycerol 3-phosphate (the principal putative substrate of SlGPAT6 is 9(10),16-dihydroxyhexadecanoic acid (C16:0 diOH) is the major cutin monomer present in tomato fruit cuticles); Solanum lycopersicum [Petit 2016]
- acyl-CoA + sn-glycerol 3-phosphate -> CoA + 2-acyl-sn-glycerol 3-phosphate; Arabidopsis thaliana, Arabidopsis thaliana Col-0, Solanum lycopersicum, Nicotiana benthamiana, Physcomitrium patens [Sui 2017, Fawke 2019, Lee 2020, Yang 2016, Petit 2016]

Substrates and products:
- all three Gpat4 isoforms exhibit sn-2 acyltransferase and phosphatase activities with dicarboxylic acid-CoA as acyl donor. When non-substituted acyl-CoA is used as acyl donor, the rate of acylation is considerably lower and phosphatase activity is not manifested; Brassica napus [Chen 2014]
- analysis of SlGPAT6 substrate specificity of wild-type and mutant enzymes, overview; Solanum lycopersicum [Petit 2016]
- 16-hydroxyhexadecanoyl-CoA + sn-glycerol 3-phosphate -> CoA + 2-(16-hydroxyhexadecanoyl)-sn-glycerol 3-phosphate; Solanum lycopersicum [Petit 2016]
- 9(10),16-dihydroxyhexadecanoyl-CoA + sn-glycerol 3-phosphate -> CoA + 2-(9(10),16-dihydroxyhexadecanoyl)-sn-glycerol 3-phosphate; Solanum lycopersicum [Petit 2016]
- acyl-CoA + sn-glycerol 3-phosphate -> CoA + 2-acyl-sn-glycerol 3-phosphate (isozyme GPAT4 acylates glycerol-3-phosphate at the sn-2 position); Arabidopsis thaliana, Arabidopsis thaliana Col-0 [Yang 2016]
- acyl-CoA + sn-glycerol 3-phosphate -> CoA + 2-acyl-sn-glycerol 3-phosphate (isozyme GPAT8 acylates glycerol-3-phosphate at the sn-2 position); Arabidopsis thaliana, Arabidopsis thaliana Col-0 [Yang 2016]
- hexadecane-1,16-dioyl-CoA + sn-glycerol 3-phosphate -> CoA + 2-hexadecane-1,16-dioyl-sn-glycerol 3-phosphate; Solanum lycopersicum [Petit 2016]
- hexadecanoyl-CoA + sn-glycerol 3-phosphate -> CoA + 2-hexadecanoyl-sn-glycerol 3-phosphate; Solanum lycopersicum [Petit 2016]
- sn-glycerol 3-phosphate + (9Z)-17-carboxyheptadec-9-enoyl-CoA -> CoA + 1-((9Z)-17-carboxyheptadec-9-enoyl)-sn-glycerol 3-phosphate + 2-((9Z)-17-carboxyheptadec-9-enoyl)-sn-glycerol 3-phosphate ((9Z)-17-carboxyheptadec-9-enoyl-CoA = C18:1 DCA-CoA; product: ((9Z)-17-carboxyheptadec-9-enoyl)-sn-glycerol 3-phosphate = C18:1 DCA-LPA, ratio of sn-2:sn-1-labeled products is 5:1 or greater); Arabidopsis thaliana [Yang 2010]
- sn-glycerol 3-phosphate + 15-carboxypentadecanoyl-CoA -> CoA + 1-(15-carboxypentadecanoyl)-sn-glycerol 3-phosphate + 2-(15-carboxypentadecanoyl)-sn-glycerol 3-phosphate (15-carboxypentadecanoyl-CoA = C16:0 DCA-CoA; product: (15-carboxypentadecanoyl)-sn-glycerol 3-phosphate = C16:0 DCA-LPA, ratio of sn-2:sn-1-labeled products is 5:1 or greater); Arabidopsis thaliana [Yang 2010]
- sn-glycerol 3-phosphate + 15-carboxypentadecanoyl-CoA -> CoA + 1-(15-carboxypentadecanoyl)-sn-glycerol 3-phosphate + 2-(15-carboxypentadecanoyl)-sn-glycerol 3-phosphate (15-carboxypentadecanoyl-CoA = C16:0 DCA-CoA; product: (15-carboxypentadecanoyl)-sn-glycerol 3-phosphate = C16:0 DCA-LPA, sn-2:sn-1-labeled products is 2:1); Arabidopsis thaliana [Yang 2010]
- sn-glycerol 3-phosphate + 15-carboxypentadecanoyl-CoA -> CoA + 2-(15-carboxypentadecanoyl)-sn-glycerol 3-phosphate (product: reaction mainly occurs in sn-2 position. Intrinsic phosphatase activity of the enzymes finally leads to formation of 2-(15-carboxypentadecanoyl)-sn-glycerol); Brassica napus [Chen 2014]
- sn-glycerol 3-phosphate + palmitoyl-CoA -> CoA + 2-palmitoyl-sn-glycerol 3-phosphate (product: phosphatase activity of the enzymes does not act on non-substituted acyl residues); Brassica napus [Chen 2014]

Metals and ions:
- Mg2+ (required); Solanum lycopersicum [Petit 2016]
- NaCl (synthesis of unsaturated fatty acid and double bond index (DBI) of phosphatidylglycerol of plants are inhibited by salt stress); Arabidopsis thaliana [Sui 2017]

Function:
- constitutive expression of NbGPAT6a renders leaves resistant to Phytophthora infection, NbGPAT6-mediated resistance is associated with longer-term leaf development processes. Modulating GPAT6 expression alters the thickness of the outer cell walls of the leaf epidermis; Nicotiana benthamiana [Fawke 2019]
- structural modeling of SlGPAT6, based on the Methanococcus jannaschii phospho-Ser phosphatase template and restricted to the N-terminal 17 to 207 amino acid region, generated in silico, revealing that the G-to-R amino acid substitution at position 163 is close to the cluster of residues that are essential for the catalytic activity and Mg2+ binding of GPAT6; Solanum lycopersicum [Petit 2016]
- evolution (occurrence of land-plant-specific glycerol-3-phosphate acyltransferases is essential for cuticle formation and gametophore development in Physcomitrella patens, sn-2 GPATs harboring both domains by gene recombination are critical to cuticle formation of early land plants. Phylogenetic analysis); Physcomitrium patens [Lee 2020]
- malfunction (GPAT6 mutant seeds show reduced germination rates and root lengths compared to wild-type in presence of 50-150 mM salt. Overexpression of glycerol-3-phosphate acyltransferase from Suaeda salsa improves salt tolerance in Arabidopsis thaliana deficient in GPAT6. In the seedling stage, chlorophyll content, the photochemical efficiency of PSII, PSI oxidoreductive activity (1I/Io), and the unsaturated fatty acid content of PG decrease less in overexpressing strains and more in mutant strains than that in wild-type under salt stress. The overexpression of SsGPAT alleviates the photoinhibition of PSII and PSI under salt stress by improving the unsaturated fatty acid content of phosphatidylglycerol (PG)); Arabidopsis thaliana [Sui 2017]
- malfunction (a loss-of-function mutation in tomato SlGPAT6 results in increased susceptibility of leaves to Phytophthora infection, concomitant with changes in haustoria morphology. Modulation of GPAT6 expression alters the outer wall diameter of leaf epidermal cells. Tomato gpat6-a mutants have an impaired cell wall-cuticle continuum and fewer stomata, but show increased water loss); Solanum lycopersicum [Fawke 2019]
- malfunction (glycerol content is strongly reduced in both stem and leaf cutin from all Arabidopsis thaliana mutants analyzed (gpat4/gpat8). Knocking out any of these genes individually, or as a pair (gpat4/gpat8), leads to large reductions in Arabidopsis thaliana cutin monomer loads, especially in the major monomer octadeca-6,9-diene-1,18-dioate (C18:2 DCA). sn-2-GPATs play pivotal roles in providing glycerol as a structural monomer for cutin through regiospecific sn-2 acylation of glycerol-3-phosphate. The double-knockout gpat4/gpat8 has an overall 60-70% reduction of aliphatic monomers in stem and leaf cutin, and the most pronounced decrease occurs in its major monomer, C18:2 dicarboxylic acyl-CoA (DCA)); Arabidopsis thaliana [Yang 2016]
- malfunction (silencing of Nicotiana benthamiana NbGPAT6a increases leaf susceptibility to infection by the oomycetes Phytophthora infestans and Phytophthora palmivora, whereas overexpression of NbGPAT6a-GFP renders the leaves more resistant. Knockdown or knockout of GPAT6 renders leaves more susceptible to Phytophthora infection but more resistant to Bortrytis cinerea infection); Nicotiana benthamiana [Fawke 2019]
- malfunction (targeted disruption of PpGPAT2 delays growth and gametophore development. Disruption of PpGPAT2 causes increased susceptibility to osmotic and salt stresses in Physcomitrella patens); Physcomitrium patens [Lee 2020]
- malfunction (the G163R mutation in gpat6-a confers a loss of SlGPAT6-mediated GPAT activity leading to P23F12 glossy mutant line with with abnormal fruit cutin amounts/compositions and increased fruit brightness. Loss of SlGPAT6 function leads to altered expression of genes involved in cuticle and cell wall formation and remodeling); Solanum lycopersicum [Petit 2016]
- metabolism (cutin biosynthesis involves the esterification of oxygenated 16- or 18-carbon fatty acids to glycerol through the action of glycerol-3-phosphate acyltransferases (GPAT4, GPAT6 and GPAT8). These enzymes have specificity for the second carbon of the glycerol (sn-2 position)); Solanum lycopersicum, Nicotiana benthamiana [Fawke 2019]
- metabolism (isozymes GPAT4 and GPAT8 are glycerol-3-phosphate 2-O acyltransferases that catalyze the first step in leaf and stem cutin acylglycerol assembly); Arabidopsis thaliana [Yang 2016]
- physiological function (RNAi-mediated down-regulation of all Gpat4 homologues causes abnormal development of several reproductive organs and reduced seed set. Both pollen grains and developing embryo sacs of the downregulated Gpat4 lines are affected. The gpat4 mature embryos show decreased cutin content and altered monomer composition. The defective embryo development affects the oil body morphology, oil content, and fatty acid composition in Gpat4-lacking seeds); Brassica napus [Chen 2014]
- physiological function (The enzyme is involved in cutin and suberin biosynthesis in plants. The common acyl monomer substrates (as CoA esters) are omega-hydroxy fatty acids (omega-OHFAs) and alpha,omega-dicarboxylic acids (DCAs). Some enzymes are bifunctional and have an additional phosphatase activity producing sn-2-monoacylglycerols (2-MAGs).); Arabidopsis thaliana [Yang 2010]
- physiological function (The enzyme is involved in cutin and suberin biosynthesis in plants. The common acyl monomer substrates (as CoA esters) are omega-hydroxy fatty acids and alpha,omega-dicarboxylic acids. Some enzymes are bifunctional and have an additional phosphatase activity producing sn-2-monoacylglycerols (2-MAGs).); Arabidopsis thaliana [Yang 2010]
- physiological function (glycerol-3-phosphate 2-O-acyltransferases (sn-2-GPATs) are essential for cutin biosynthesis and involved in cutin polymerization, cutin structures and compositions in plant tissues, detailed overview); Arabidopsis thaliana [Yang 2016]
- physiological function (glycerol-3-phosphate acyltransferase 6 controls filamentous pathogen interactions and cell wall properties of Nicotiana benthamiana leaf epidermis. Dual functionality of pathogen-inducible GPAT6 in controlling pathogen entry and cell wall properties affecting dehydration in leaves. Role for GPAT6-generated cutin monomers in influencing epidermal cell properties that are integral to leaf-microbe interactions and in limiting dehydration); Nicotiana benthamiana [Fawke 2019]
- physiological function (glycerol-3-phosphate acyltransferase 6 controls filamentous pathogen interactions and cell wall properties of the tomato leaf epidermis. Dual functionality of pathogen-inducible GPAT6 in controlling pathogen entry and cell wall properties affecting dehydration in leaves. Role for GPAT6-generated cutin monomers in influencing epidermal cell properties that are integral to leaf-microbe interactions and in limiting dehydration); Solanum lycopersicum [Fawke 2019]
- physiological function (glycerol-3-phosphate acyltransferase GPAT6 from tomato plays a central role in fruit cutin biosynthesis. Wild-type SlGPAT6 has the dual acyltransferase and phosphatase activities expected from a GPAT enzyme involved in cutin monomer biosynthesis); Solanum lycopersicum [Petit 2016]
- physiological function (glycerol-3-phosphate acyltransferases is essential for cuticle formation and gametophore development in Physcomitrella patens. Glycerol-3-phosphate acyltransferase (GPAT) harboring bifunctional sn-2 acyltransferase/phosphatase activity produces 2-monoacylglycerol, a precursor for cutin synthesis. The cutin layer plays an important role in plant organ formation by providing organ boundaries. Floral organ fusion and permeable cuticle phenotypes of Arabidopsis thaliana mutant gpat6-2 petals are rescued to the wild-type by the expression of PpGPAT2 or PpGPAT4); Physcomitrium patens [Lee 2020]
- physiological function (the enzyme is involved in cutin polymerization, cutin structures and compositions in plant tissues, detailed overview); Arabidopsis thaliana [Yang 2016]

Expression:
- up-regulated (gene GPAT6 expression is induced during leaf infections with Phytophthora infestans strain 88069 and Phytophthora palmivora strain P16830); Solanum lycopersicum, Nicotiana benthamiana [Fawke 2019]

Localisation:
- cell wall; Solanum lycopersicum, Nicotiana benthamiana [Fawke 2019]
- chloroplast; Arabidopsis thaliana [Sui 2017]
- endoplasmic reticulum; Physcomitrium patens, Solanum lycopersicum [Lee 2020, Petit 2016]
- membrane (a transmembrane enzyme); Solanum lycopersicum [Petit 2016]
- membrane (modeling data indicate this localisation); Arabidopsis thaliana [Yang 2010]
- microsome; Solanum lycopersicum [Petit 2016]

Source tissue:
- epidermis; Nicotiana benthamiana [Fawke 2019]
- flower; Solanum lycopersicum, Nicotiana benthamiana [Fawke 2019]
- fruit; Solanum lycopersicum, Nicotiana benthamiana [Fawke 2019, Petit 2016]
- gametophore; Physcomitrium patens [Lee 2020]
- leaf; Arabidopsis thaliana, Solanum lycopersicum, Nicotiana benthamiana [Sui 2017, Fawke 2019, Yang 2016]
- phylloid; Physcomitrium patens [Lee 2020]
- plant cuticle; Physcomitrium patens [Lee 2020]
- protonema; Physcomitrium patens [Lee 2020]
- seed; Solanum lycopersicum, Nicotiana benthamiana [Fawke 2019]
- seedling; Arabidopsis thaliana [Sui 2017]
- stem; Arabidopsis thaliana [Yang 2016]

Variants:
- gene GPAT6 knockout phenotype, overview; Nicotiana benthamiana [Fawke 2019]
- generation of a T-DNA insertion mutant strain of GPAT6, determination of chlorophyll content and fatty acids composition of phosphatidylglycerol (PG) in Arabidopsis thaliana GPAT6 mutant line, overview. In the seedling stage, chlorophyll content, the photochemical efficiency of PSII, PSI oxidoreductive activity (1I/Io), and the unsaturated fatty acid content of PG decrease less in overexpressing strains and more in mutant strains than that in wild-type under salt stress. Overexpression of glycerol-3-phosphate acyltransferase from Suaeda salsa improves salt tolerance in Arabidopsis thaliana deficient in GPAT6. The overexpression of SsGPAT alleviates the photoinhibition of PSII and PSI under salt stress by improving the unsaturated fatty acid content of PG; Arabidopsis thaliana [Sui 2017]
- glycerol content is strongly reduced in both stem and leaf cutin from all Arabidopsis thaliana mutants analyzed (gpat4/gpat8). Knocking out of these genes individually or as a pair (gpat4/gpat8) leads to large reductions in Arabidopsis thaliana cutin monomer loads, especially in the major monomer octadeca-6,9-diene-1,18-dioate (C18:2 DCA); Arabidopsis thaliana [Yang 2016]
- leaves of 6-wk-old tomato cv. Micro-Tom or gpat6-a mutant plants are subjected to a detached leaf infection assay, gpat6-a tomato fruits have increased cuticle permeability, gpat6-a tomato leaves have fewer stomata and show an increased rate of water loss compared with the wild-type. Mutant gpat6-a leaf epidermal cells possess a thicker cell wall. The gpat6-a leaf transcriptome reflects changes in cuticle and cell wall processes and stomatal patterning. Phenotype, overview; Solanum lycopersicum [Fawke 2019]
- targeted disruption of PpGPAT2, DELTAppgpat2 phenotype, overview; Physcomitrium patens [Lee 2020]
- targeted mutagenesis of PpGPAT4, DELTAppgpat4 phenotype, overview; Physcomitrium patens [Lee 2020]
- G163R (isolation of a set of fruit brightness mutants (named glossy mutants) with abnormal fruit cutin amounts/compositions from the EMS-mutagenized tomato mutant population (cv Micro-Tom). The glossy mutant line P23F12 exhibits enhanced fruit brightness and a reduced cutin load. Whole-genome sequencing and gene mapping show that a single G613A nucleotide transition in the first exon leading to a G163R nonsynonymous mutation in gene SlGPAT (Solyc09g014350) is responsible for the mutant glossy fruit phenotype, i.e. mutant gpat6-a, overview. The inactive mutant gpat6-a has a fruit cuticle that shows reduced levels of C16 cutin monomers. No differences are observed in total wax load between wild-type and gpat6-a fruits, but differences in wax composition are apparent, such as increased or decreased levels of several minor C25 to C30 alkanes in the gpat6-a mutant. Since both even- and odd-numbered alkanes display similar trends, these variations are likely independent of the alkane biosynthetic pathways. The most striking wax compositional change in the gpat6-a mutant is an approximately 5fold increase in delta- and alpha-amyrin levels and to a lesser extent in beta-amyrin levels. In contrast to waxes, the total cutin load in gpat6-a is reduced by almost 3fold. MapMan-based general overview of genes differentially expressed between wild-type and gpat6-a mutant fruit); Solanum lycopersicum [Petit 2016]

pH optimum:
- 7.5 (activity assay at); Arabidopsis thaliana [Yang 2010]

Temperature optimum:
- 20 °C (activity assay at room temperature); Arabidopsis thaliana [Yang 2010]
- 30 °C (assay at); Solanum lycopersicum [Petit 2016]

Cloning:
- cloned in yeast microsomes and wheat germ cells; Arabidopsis thaliana [Yang 2010]
- gene gpat4; Arabidopsis thaliana [Yang 2016]
- gene GPAT6, phylogenetic analysis, quantitative reverse transcription PCR expression analysis; Solanum lycopersicum, Nicotiana benthamiana [Fawke 2019]
- gene GPAT6, sequence comparisons and phylogenetic tree, quantitative real-time PCR enzyme expression analysis; Arabidopsis thaliana [Sui 2017]
- gene gpat8; Arabidopsis thaliana [Yang 2016]
- gene SlGPAT6, located on chromosome 9, DNA and amino acid sequence determination and analysis, sequence comparisons and phylogenetic analysis, recombinant expression of SlGPAT6 wild-type and DELTASlGPAT6 mutant carrying the G163R mutation in a Saccharomyces cerevisiae gat1DELTA mutant strain with a GAT1 knockout; Solanum lycopersicum [Petit 2016]
- phylogenetic analysis, recombinant expression of eYFP-tagged GPAT3 in Nicotiana benthamiana leaves via transfection by Agrobacterium tumefaciens strain GV3101, functional overexpression under control of the CaMV35S promoter in and complementation of Arabidopsis thaliana mutant gpat6-2; Physcomitrium patens [Lee 2020]
- phylogenetic analysis, recombinant expression of eYFP-tagged GPAT4 in Nicotiana benthamiana leaves via transfection by Agrobacterium tumefaciens strain GV3101, functional overexpression under control of the CaMV35S promoter in and complementation of Arabidopsis thaliana mutant gpat6-2; Physcomitrium patens [Lee 2020]

Names used:
- At2g38110 (locus name); Arabidopsis thaliana [Sui 2017]
- AtGPAT6; Arabidopsis thaliana [Sui 2017]
- glycerol-3-phosphate 2-O-acyltransferases; Arabidopsis thaliana [Yang 2016]
- glycerol-3-phosphate acyltransferase; Physcomitrium patens [Lee 2020]
- glycerol-3-phosphate acyltransferase 6; Solanum lycopersicum, Nicotiana benthamiana [Fawke 2019]
- GPAT4; Brassica napus, Arabidopsis thaliana [Chen 2014, Yang 2016]
- GPAT4 (additional phosphatase activity); Arabidopsis thaliana [Yang 2010]
- GPAT5 (no additional phosphatase activity); Arabidopsis thaliana [Yang 2010]
- GPAT6; Arabidopsis thaliana, Solanum lycopersicum, Nicotiana benthamiana [Sui 2017, Fawke 2019, Petit 2016]
- GPAT6 (additional phosphatase activity); Arabidopsis thaliana [Yang 2010]
- GPAT8; Arabidopsis thaliana [Yang 2016]
- NbGPAT6a; Nicotiana benthamiana [Fawke 2019]
- PpGPAT2; Physcomitrium patens [Lee 2020]
- PpGPAT4; Physcomitrium patens [Lee 2020]
- SlGPAT6; Solanum lycopersicum [Petit 2016]
- SlGPAT6a; Solanum lycopersicum [Fawke 2019]
- sn-2 acyltransferase; Physcomitrium patens [Lee 2020]
- sn-2 GPAT; Physcomitrium patens [Lee 2020]
- sn-2-GPAT; Arabidopsis thaliana [Yang 2016]

References:
[Yang 2010] Yang, W.; Pollard, M.; Li-Beisson, Y.; Beisson, F.; Feig, M.; Ohlrogge, J. A distinct type of glycerol-3-phosphate acyltransferase with sn-2 preference and phosphatase activity producing 2-monoacylglycerol (2010), Proc. Natl. Acad. Sci. USA, 107, 12040-12045.
[Chen 2014] Chen, X.; Chen, G.; Truksa, M.; Snyder, C.L.; Shah, S.; Weselake, R.J. Glycerol-3-phosphate acyltransferase 4 is essential for the normal development of reproductive organs and the embryo in Brassica napus (2014), J. Exp. Bot., 65, 4201-4215.
[Sui 2017] Sui, N.; Tian, S.; Wang, W.; Wang, M.; Fan, H. Overexpression of glycerol-3-phosphate acyltransferase from Suaeda salsa improves salt tolerance in Arabidopsis (2017), Front. Plant Sci., 8, 1337 .
[Fawke 2019] Fawke, S.; Torode, T.A.; Gogleva, A.; Fich, E.A.; S?rensen, I.; Yunusov, T.; Rose, J.K.C.; Schornack, S. Glycerol-3-phosphate acyltransferase 6 controls filamentous pathogen interactions and cell wall properties of the tomato and Nicotiana benthamiana leaf epidermis (2019), New Phytol., 223, 1547-1559 .
[Lee 2020] Lee, S.B.; Yang, S.U.; Pandey, G.; Kim, M.S.; Hyoung, S.; Choi, D.; Shin, J.S.; Suh, M.C. Occurrence of land-plant-specific glycerol-3-phosphate acyltransferases is essential for cuticle formation and gametophore development in Physcomitrella patens (2020), New Phytol., 225, 2468-2483 .
[Yang 2016] Yang, W.; Pollard, M.; Li-Beisson, Y.; Ohlrogge, J. Quantitative analysis of glycerol in dicarboxylic acid-rich cutins provides insights into Arabidopsis cutin structure (2016), Phytochemistry, 130, 159-169 .
[Petit 2016] Petit, J.; Bres, C.; Mauxion, J.P.; Tai, F.W.; Martin, L.B.; Fich, E.A.; Joubes, J.; Rose, J.K.; Domergue, F.; Rothan, C. The glycerol-3-phosphate acyltransferase GPAT6 from tomato plays a central role in fruit cutin biosynthesis (2016), Plant Physiol., 171, 894-913 .